Clodronic Acid
Rattus norvegicus, Comparative Toxicogenomics Database, MeSH D004002

Clodronic Acid results in decreased activity of protein:
- Pon1 (PMID 27387541)

Interactions in context:
- [Clodronic Acid co-treated with Thioacetamide] results in increased expression of ACTA2 protein (PMID 26957569)
- [Clodronic Acid co-treated with Thioacetamide] results in increased expression of DES protein (PMID 26957569)
- Clodronic Acid promotes the reaction [Thioacetamide results in increased expression of GPT protein] (PMID 26957569)
- Clodronic Acid inhibits the reaction [Dopamine results in decreased expression of HIF1A protein] (PMID 25818600)
- Clodronic Acid inhibits the reaction [Taurocholic Acid results in increased expression of IL6 protein] (PMID 20382593)
- [Clodronic Acid results in decreased activity of PON1 protein] which results in decreased metabolism of homocysteine thiolactone (PMID 27387541)
- [Clodronic Acid results in decreased activity of PON1 protein] which results in decreased metabolism of Paraoxon (PMID 27387541)
- [Clodronic Acid results in decreased activity of PON1 protein] which results in decreased metabolism of phenyl acetate (PMID 27387541)
- Clodronic Acid inhibits the reaction [Taurocholic Acid results in increased expression of TNF protein] (PMID 20382593)
- [Clodronic Acid co-treated with Thioacetamide] results in increased expression of VIM protein (PMID 26957569)

Effects on cell and tissue processes:
- Clodronic Acid results in increased apoptotic process, in Macrophages (PMID 8913344)
- Clodronic Acid inhibits the reaction [Dopamine results in decreased cell population proliferation], in Brain, Neuroglia, Cell Line, Tumor (PMID 25818600)
- [mono-(2-ethylhexyl)phthalate co-treated with Clodronic Acid] results in increased macrophage apoptotic process, in Blood (PMID 29743262)
- [mono-(2-ethylhexyl)phthalate co-treated with Clodronic Acid] affects macrophage homeostasis, in Blood (PMID 29743262)
- [Clodronic Acid co-treated with mono-(2-ethylhexyl)phthalate] results in increased macrophage migration, in Testis (PMID 29743262)
- Clodronic Acid inhibits the reaction [Thioacetamide results in increased macrophage proliferation], in Liver (PMID 26957569)
- Clodronic Acid results in decreased macrophage proliferation, in Liver (PMID 26957569)
